Peptidoglycan biosynthesis in Escherichia coli (strain ATCC 8739 / DSM 1576 / NBRC 3972 / NCIMB 8545 / WDCM 00012 / Crooks)

Class: Cell wall biogenesis

Member: Phospho-N-acetylmuramoyl-pentapeptide-transferase, gene mraY (EcolC_3570), UniProt B1IR91, EC 2.7.8.13
  UDP-N-acetyl-alpha-D-muramoyl-L-alanyl-gamma-D-glutamyl-meso-2,6-diaminopimeloyl-D-alanyl-D-alanine + di-trans,octa-cis-undecaprenyl phosphate = di-trans,octa-cis-undecaprenyl diphospho-N-acetyl-alpha-D-muramoyl-L-alanyl-D-glutamyl-meso-2,6-diaminopimeloyl-D-alanyl-D-alanine + UMP [RHEA:28386]
  Cofactors: Mg(2+)
  Location: Cell inner membrane; Multi-pass membrane protein
  Function: Catalyzes the initial step of the lipid cycle reactions in the biosynthesis of the cell wall peptidoglycan: transfers peptidoglycan precursor phospho-MurNAc-pentapeptide from UDP-MurNAc-pentapeptide onto the lipid carrier undecaprenyl phosphate, yielding undecaprenyl-pyrophosphoryl-MurNAc-pentapeptide, known as lipid I.
  Evidence for the pathway: by sequence model
Member: Biosynthetic peptidoglycan transglycosylase, gene mtgA (EcolC_0492), UniProt B1IQR5, EC 2.4.99.28
  [GlcNAc-(1->4)-Mur2Ac(oyl-L-Ala-gamma-D-Glu-L-Lys-D-Ala-D-Ala)](n)-di-trans,octa-cis-undecaprenyl diphosphate + beta-D-GlcNAc-(1->4)-Mur2Ac(oyl-L-Ala-gamma-D-Glu-L-Lys-D-Ala-D-Ala)-di-trans,octa-cis-undecaprenyl diphosphate = [GlcNAc-(1->4)-Mur2Ac(oyl-L-Ala-gamma-D-Glu-L-Lys-D-Ala-D-Ala)](n+1)-di-trans,octa-cis-undecaprenyl diphosphate + di-trans,octa-cis-undecaprenyl diphosphate + H(+) [RHEA:23708]
  Location: Cell inner membrane; Single-pass membrane protein
  Evidence for the pathway: by sequence model
Member: UDP-N-acetylglucosamine 1-carboxyvinyltransferase, gene murA (EcolC_0511), UniProt B1IQT4, EC 2.5.1.7
  phosphoenolpyruvate + UDP-N-acetyl-alpha-D-glucosamine = UDP-N-acetyl-3-O-(1-carboxyvinyl)-alpha-D-glucosamine + phosphate [RHEA:18681]
  Location: Cytoplasm
  Function: Cell wall formation. Adds enolpyruvyl to UDP-N-acetylglucosamine.
  Evidence for the pathway: by sequence model
Member: UDP-N-acetylmuramate--L-alanine ligase, gene murC (EcolC_3566), UniProt B1IR87, EC 6.3.2.8
  UDP-N-acetyl-alpha-D-muramate + L-alanine + ATP = UDP-N-acetyl-alpha-D-muramoyl-L-alanine + ADP + phosphate + H(+) [RHEA:23372]
  Location: Cytoplasm
  Function: Cell wall formation.
  Evidence for the pathway: by sequence model
Member: UDP-N-acetylglucosamine--N-acetylmuramyl-(pentapeptide) pyrophosphoryl-undecaprenol N-acetylglucosamine transferase, gene murG (EcolC_3567), UniProt B1IR88, EC 2.4.1.227
  di-trans,octa-cis-undecaprenyl diphospho-N-acetyl-alpha-D-muramoyl-L-alanyl-D-glutamyl-meso-2,6-diaminopimeloyl-D-alanyl-D-alanine + UDP-N-acetyl-alpha-D-glucosamine = di-trans,octa-cis-undecaprenyl diphospho-[N-acetyl-alpha-D-glucosaminyl-(1->4)]-N-acetyl-alpha-D-muramoyl-L-alanyl-D-glutamyl-meso-2,6-diaminopimeloyl-D-alanyl-D-alanine + UDP + H(+) [RHEA:31227]
  Location: Cell inner membrane; Peripheral membrane protein; Cytoplasmic side
  Evidence for the pathway: by sequence model
